GALR1
Type: protein
Organism: Homo sapiens
Identifier: P47211
Protein name: Galanin receptor type 1

Curated causal relations that act on it:
1. Galanin (small molecule) up-regulates the activity of GALR1 by chemical activation.
  Evidence (PMID 31160049; Homo sapiens, HEK-293A cell; Ligand-GPCR dataset): Here we systematically quantified ligand-induced interactions between 148 GPCRs and all 11 unique G alpha subunit C-termini. For each receptor, we probed chimeric G alpha subunit activation via a transforming growth factor-alpha (TGF alpha) shedding response in HEK293 cells lacking endogenous Gq/11- and G12/13- signaling.   We defined positive coupling if any member of the subfamily scored LogRAi ≥ -1 and negative coupling if all of the members scored LogRAi < -1 (Figure 3A-B). ROC analysis gives AUC = 0.78 (Figure S4A) when considering high-confidence known coupling data and suggested a threshold of LogRAi ≥ -1.0 for defining true couplings.   The score associated to this interaction has a LogRAi ≥ -1.0.